MNXR121927: RXN-7251.c

Reaction: 1D-myo-inositol 1-phosphate (MNXM1364687) + phosphate (MNXM9) = 1D-myo-inositol 1,2-bisphosphate (MNXM7253) + H2O (WATER)
Mass and charge balanced.
Compounds:
- 1D-myo-inositol 1-phosphate (MNXM1364687; chebi:58433), C6H11O9P, charge -2, SMILES O=P([O-])([O-])O[C@@H]1[C@H](O)[C@H](O)[C@@H](O)[C@H](O)[C@H]1O
- phosphate (MNXM9; chebi:43474), HO4P, charge -2, SMILES [H]OP(=O)([O-])[O-]
- 1D-myo-inositol 1,2-bisphosphate (MNXM7253; chebi:195539), C6H10O12P2, charge -4, SMILES O=P([O-])([O-])O[C@@H]1[C@H](O)[C@@H](O)[C@H](O)[C@@H](O)[C@@H]1OP(=O)([O-])[O-]
- H2O (WATER; mnx:WATER), H2O, charge 0, SMILES [H]O[H]
EC numbers: 3.1.3

The same reaction in each source database:
- MetaCyc RXN-7251: D-myo-inositol (1,2) bisphosphate + H2O => 1D-myo-inositol 1-monophosphate + phosphate
- ModelSEED rxn24275 (RXN-7251.c): H2O + 1D-myo-inositol (1,2) biphosphate = Phosphate + Inositol 1-phosphate
- ModelSEED rxn30896 (RXN-7251; reac_922): H2O + 1D-myo-inositol (1,2) biphosphate = Phosphate + Inositol 1-phosphate
- ModelSEED rxn31842 (RXN-7251; rxn1247_p): H2O + 1D-myo-inositol (1,2) biphosphate = Phosphate + Inositol 1-phosphate
